A compound

Properties
* Formula: C5H8O(C5H8)n-1

Reactions
* Prenyl-L-cysteine + Oxygen + H2O <=> this compound + L-Cysteine + Hydrogen peroxide (R07360, EC 1.8.3.5)

The compound described above: Prenal
KEGG compound C15604

Comment
* Generic compound in reaction hierarchy
* Geranial (n=2)
* (2E,6E)-Farnesal (n=3)

Cross-references
* PubChem: 17396596
* ChEBI: 137934
* J-GLOBAL: J9.338F
